MNXR166506: phosphatidate phosphatase

Reaction: a 1,2-diacyl-sn-glycerol (MNXM1108364) + phosphate (MNXM9) = a 1,2-diacyl-sn-glycero-3-phosphate (MNXM1364417) + H2O (WATER)
Mass and charge balanced.
EC numbers: 3.1.3.4 (phosphatidate phosphatase)

The same reaction in each source database:
- Rhea 27429: a 1,2-diacyl-sn-glycero-3-phosphate + H2O = a 1,2-diacyl-sn-glycerol + phosphate
